Reaction: Cd2+ <-> Cd2+ (SABIO-RK)

Arabidopsis thaliana: enzyme, CAX1 (Q39253). Source: Identification of a crucial histidine involved in metal transport activity in the Arabidopsis cation/H+ exchanger CAX1 (PMID 15994298).
  Cd2+ => Cd2+; rate law Michaelis-Menten; recombinant; pH 7.6, 25 °C; concentration(Cd2+) 1e-05 to 0.001 M, Km(Cd2+) 0.00023 M
  Cd2+ => Cd2+